GABA and glutamate signalling in epileptogenesis
Organism: Homo sapiens. WikiPathways WP5600.

This pathway depicts the epileptogenic mechanisms involving GABA and glutamate signaling. It focuses on transporters and channel proteins that modulate action potential dynamics and their interacting partners, highlighting functional alterations that contribute to epilepsy pathogenesis.

Interactions (the order is not curated; it follows the arrows of the diagram):
1. (ORAI1, STIM1) is linked to Store-operated Ca²⁺ entry (PMID 36543780)
2. (ORAI1, STIM1) binds SLC1A2 (PMID 36543780)
3. SLC1A2 -> Neuroprotective [astrocyte] (PMID 34246771)
4. SLC7A11 is linked to cystine (PMID 17035536)
5. cystine -> Oxidative stress (PMID 17035536)
6. GABA is linked to GABA [astrocyte] (catalysed by SLC6A1)
7. GABA [astrocyte] => Succinic semialdehyde [astrocyte] (catalysed by ABAT [astrocyte]; PMID 11520315)
8. Succinic semialdehyde [astrocyte] => succinate [astrocyte] (PMID 16787421)
9. succinate [astrocyte] -> [TCA cycle] [astrocyte] (PMID 16787421)
10. [TCA cycle] [astrocyte] -> α-ketoglutarate [astrocyte] (PMID 16787421)
11. α-ketoglutarate [astrocyte] => glutamate [astrocyte] (PMID 16787421)
12. glutamate [astrocyte] => glutamine (stimulated by Ca²⁺ [astrocyte]; PMID 16787421, 25980474)
13. glutamine is linked to glutamine [gabaergic neuron] (PMID 16787421)
14. glutamine [gabaergic neuron] => glutamate [gabaergic neuron] (catalysed by GLS2 [gabaergic neuron]; PMID 16787421)
15. glutamate [gabaergic neuron] => GABA [gabaergic neuron] (catalysed by GAD1 [gabaergic neuron]; PMID 11520315)
16. glutamate [gabaergic neuron] => GABA [gabaergic neuron]
17. GABA [gabaergic neuron] => Succinic semialdehyde [gabaergic neuron] (PMID 11520315)
18. GABA [gabaergic neuron] is linked to GABA [VGAT] (catalysed by SLC32A1 [gabaergic neuron]; PMID 11520315)
19. GABA [VGAT] -> GABA (catalysed by SLC6A1)
20. GABA binds GABRA2
21. GABA binds GABRA1 [Post-synapse]
22. GABRA2 catalyses Post-synapse
23. GABRA1 [Post-synapse] -> Internalization [Post-synapse] (inhibited by NPTN [Post-synapse]; PMID 37814294)
24. GABRA1 [Post-synapse] catalyses Post-synapse
25. SDCBP [gabaergic neuron] binds SLC6A1 (PMID 36966820)
26. Ca²⁺ is linked to Ca²⁺ [astrocyte] (catalysed by GRM5; PMID 30504280)
27. glutamate stimulates GRM5 (PMID 30504280)
28. GRM5 -> High frequency glutamate uptake [astrocyte]
29. [11C]K-2 binds AMPA receptor complex (PMID 37080205)
30. AMPA receptor complex => AMPA receptor complex [post synapse] (PMID 37080205)
31. AMPA receptor complex [post synapse] -> Long-term depression [post synapse]
32. AMPA receptor complex [post synapse] -> Long-term potentiation [post synapse]
33. NPTN [Post-synapse] binds GABRA1 [Post-synapse] (PMID 37814294)
34. (GRIA1, GRIA2) -> Internalization [post synapse] (catalysed by PICK1 [post synapse], (AP2A2, AP2A1, AP2B1); PMID 37626185, 28888867, 12441055)
35. GRIA2 binds CACNG8 (PMID 25373908)
36. GRIA2 => GRIA2 (catalysed by PRKCA, CAMK2A [post synapse] (itself inhibited by PPP2CA [post synapse]); PMID 11007883, 37626185)
37. GRIA2 binds CACNG2 [post synapse] (PMID 25373908)
38. GRIA2 drives transcription or translation of GluA2 (GRIA2) [post synapse] (with SH3GL2 [post synapse]; PMID 34536489, 29481784)
39. CACNG8 -> Slow recovery (PMID 25373908)
40. CACNG2 [post synapse] -> Fast recovery [post synapse] (PMID 25373908)
41. GluA2 (GRIA2) [post synapse] binds Q to R RNA editing [post synapse] (PMID 34536489)
42. ARHGEF9 [Post-synapse] -> GABRA2 (linked disease: Intellectual disability syndrome; PMID 30087324)
43. ARHGEF9 [Post-synapse] binds GABRA1 [Post-synapse] (PMID 30087324)
44. GRIA1 [post synapse] => GRIA1 [post synapse] (catalysed by CAMK2A [post synapse]; PMID 37626185)
45. Cl⁻ is linked to Cl⁻ [Post-synapse]
46. K⁺ [post synapse] is linked to K⁺ (catalysed by (GRIA2, GRIA1), (GRIA2, GRIA3); PMID 1710829)
47. Generalized onset seizures -> AMPA receptor complex [post synapse] (PMID 37080205)
48. Q390X mutant [Post-synapse] -> GABRG2 [Post-synapse]
49. GABRG2 [Post-synapse] -> Degradation [Post-synapse] (catalysed by SYVN1 [Post-synapse]; PMID 38731820)
50. LHFPL4 [Post-synapse] binds GABRG2 [Post-synapse] (PMID 28978485)
51. GABRG2 [Post-synapse] => GABRG2 [Post-synapse]
52. GABRG2 [Post-synapse] => GABRG2 [Post-synapse] (catalysed by (HDAC10, HDAC1); PMID 39053637)
53. PICK1 [post synapse] binds GRIA2 (PMID 11007883)
54. Na⁺ -> Na⁺ [post synapse] (catalysed by (GRIA2, GRIA3), (GRIA2, GRIA1); PMID 1710829)
55. Focal onset seizures [post synapse] -> AMPA receptor complex [post synapse] (PMID 37080205)
56. GRIA2 [post synapse] drives transcription or translation of GluA2 (GRIA2) [post synapse] (catalysed by ADARB1 [post synapse]; inhibited by Autophagosome [nucleus]; PMID 34536489, 38602656)
57. PDIA2 [post synapse] binds PPP2CA [post synapse] (PMID 37626185)
58. Ca²⁺ is linked to Ca²⁺ [post synapse] (inhibited by (GRIA2, GRIA1), (GRIA2, GRIA3); PMID 8604042, 1710829)
59. Ca²⁺ [post synapse] stimulates CAMK2A [post synapse]
60. Ca²⁺ [post synapse] stimulates CABIN1 [post synapse] (PMID 38602656)
61. CRTC1 [post synapse] => CRTC1 [nucleus] (catalysed by CABIN1 [post synapse]; PMID 38602656)
62. CRTC1 [nucleus] binds CREBBP [nucleus] (PMID 38602656)
63. MAP1LC3B [nucleus] drives transcription or translation of LC3 II (MAP1LC3B) [nucleus] (catalysed by CREBBP [nucleus]; PMID 38602656)
64. LC3 II (MAP1LC3B) [nucleus] -> Autophagosome [nucleus] (PMID 38602656)
65. GAPDH [post synapse] binds GRIA2 [post synapse] (PMID 22537872)
66. GRIA2 [post synapse] -> Long-term depression [post synapse] (bound by CDH2 [post synapse]; catalysed by (KIF5C, ZFYVE27); PMID 34348158, 21248105)
67. GRIA2 [post synapse] binds SNX14 [post synapse] (PMID 40237949)
68. MBD5 [nucleus] -| STAT1 [nucleus] (PMID 36997128)
69. MBD5 [nucleus] -> Epilepsy [post synapse] (PMID 36997128)
70. STAT1 [nucleus] -| GRIN2A [post synapse] (PMID 36997128)
71. STAT1 [nucleus] -| GRIN2B [post synapse] (PMID 36997128)
72. GRIN2A [post synapse] => GRIN2A [post synapse] (catalysed by CAMK2A [post synapse]; PMID 9019541, 32877683)
73. GRIN2B [post synapse] => GRIN2B [post synapse] (catalysed by NWD1 [post synapse], SRC [post synapse]; stimulated by EFNB2 [post synapse]; phosphorylation at 1472 position; PMID 28273943, 31474551, 17972914)
74. GRIN2B [post synapse] -> Degradation [post synapse] (catalysed by UBQLN4 [post synapse]; PMID 40930427)
75. GRIN2B [post synapse] -> Trafficking [post synapse] (stimulated by NR4A1 [post synapse]; PMID 28233794)
76. GRIN2B [post synapse] binds SNX27 [post synapse] (PMID 27595347)
77. (GAPDH, GRIA2, glutamate) -> Neuronal death [post synapse] (PMID 22537872, 35636277)
78. GABA receptor -> (GABRA1, GABRA2, GABRA3, GABRA4, GABRA5, GABRA6)
79. GABA receptor -> (GABRB1, GABRB2, GABRB3)
80. GABA receptor -> (GABRD, GABRE, GABRP, GABRQ, GABRR1, GABRR2, GABRR3)
81. GABA receptor -> (GABRG1, GABRG2, GABRG3)
82. (GABRA1, GABRA2, GABRA3, GABRA4, GABRA5, GABRA6) -> α subunit
83. (GABRB1, GABRB2, GABRB3) -> β subunit
84. (GABRD, GABRE, GABRP, GABRQ, GABRR1, GABRR2, GABRR3) -> Other subunit
85. (GABRG1, GABRG2, GABRG3) -> γ subunit
86. glutamate [post synapse] stimulates GRIA2 [post synapse] (PMID 22537872)
87. Glutamate transporters -> (SLC1A3, SLC1A6, SLC1A7, SLC1A2, SLC1A1)
88. FRMPD3 [post synapse] binds GRIP1 [post synapse] (PMID 40699624)
89. GRIP1 [post synapse] binds GRIA2 [post synapse] (inhibited by ATAD1 [post synapse]; PMID 40699624, 21496646)
90. GABA transporters -> (SLC6A1, SLC6A13, SLC6A11, SLC6A8, SLC6A12, SLC6A6)
91. SNX27 [post synapse] binds GRIN2A [post synapse] (PMID 32877683)
92. DLG4 [post synapse] binds GRIN2A [post synapse] (PMID 32877683)
93. P4HB [post synapse] binds GRIN2A [post synapse] (PMID 32197489)
94. STAT3 [post synapse] -> STAT3 [nucleus] (inhibited by CPEB3 [post synapse]; PMID 39994587)
95. DLGAP3 [post synapse] is linked to GRIN2A [post synapse] (PMID 35513389)
96. FFAR1 [post synapse] binds GRIN2A [post synapse] (PMID 30345361)
97. FFAR1 [post synapse] binds GRIN2B [post synapse] (PMID 30345361)
98. SRC [post synapse] => SRC [post synapse] (inhibited by NRG1 [post synapse]; Phosphorylation site: 416; PMID 28273943)
99. MAP2K1 [post synapse] -> Epilepsy [post synapse] (PMID 17972914)
100. MAP2K1 [post synapse] stimulates (MAPK3, MAPK1) (PMID 17972914)
101. (MAPK3, MAPK1) stimulates EFNB2 [post synapse] (PMID 17972914)
102. (GRIN2A, GRIN2B) cleaves (GluN2A (GRIN2A), GluN2B (GRIN2B)) (catalysed by STAT3 [nucleus]; PMID 39994587)
103. Glutamate Receptor -> (GRIN1, GRIN2A, GRIN2B, GRIN2C, GRIN2D, GRIN3A, GRIN3B)
104. Glutamate Receptor -> (GRM1, GRM2, GRM3, GRM4, GRM5, GRM6, GRM7, GRM8)
105. Glutamate Receptor -> (GRIK1, GRIK2, GRIK3, GRIK4, GRIK5)
106. Glutamate Receptor -> GRIA1
107. (GRIN1, GRIN2A, GRIN2B, GRIN2C, GRIN2D, GRIN3A, GRIN3B) -> NMDA receptor
108. (GRM1, GRM2, GRM3, GRM4, GRM5, GRM6, GRM7, GRM8) -> Metabotropic glutamate receptor
109. (GRIK1, GRIK2, GRIK3, GRIK4, GRIK5) -> Kainate receptor
110. Ca²⁺ [post synapse] stimulates NO [post synapse] (PMID 29193067)
111. Ca²⁺ [post synapse] is linked to GRIK2 [post synapse] (PMID 29193067)
112. GRIK2 [post synapse] is linked to (DLG4, GRIK2, NOS) (PMID 29193067)
113. CAMK2A [post synapse] binds GRIN2B [post synapse] (stimulated by ATP [post synapse]; PMID 21768120)
114. (GNA11, GNAQ, GRM1, GRM5) stimulates PLCB1 (LOC105372522) [post synapse] (PMID 37488891, 33808762)
115. (GRIA1, GRIA2, GRIA3, GRIA4) -> AMPA receptor
116. GRIK2 [post synapse] -> Epilepsy [post synapse] (PMID 25043179)
117. GRIK2 [post synapse] => GRIK2 [post synapse] (catalysed by NO [post synapse]; PMID 29193067)
118. UBP310 [post synapse] -| (GRIK2, GRIK5) (PMID 22345355)
119. HOMER1 [post synapse] binds GRM5 (with mGluR-LTD [post synapse]; PMID 18184796, 8184796)
120. GRIP1 [post synapse] is linked to GRM5 (PMID 2597860)
121. (GRM1, GRM5) stimulates [PI3K-Akt] [post synapse] (catalysed by HOMER1 [post synapse]; PMID 14528310, 18184796)
122. (GRM1, GRM5) stimulates [MAPK signaling] [post synapse] (PMID 15758184)
123. [MAPK signaling] [post synapse] -> Epileptiform discharges (PMID 14715940)
124. GRM5 => GRM5 (catalysed by PRKCA [post synapse] (itself with PICK1 [post synapse]); PMID 2597860)
125. ARC is linked to GRM1 (PMID 38804501)
126. Cl⁻ [post synapse] -> (Cl⁻, K⁺) (catalysed by SLC12A5; PMID 28235805)
127. DLG4 binds GRIK2 [post synapse] (PMID 9808460)
128. GRIK2 [post synapse] => GRIK2 [post synapse] (catalysed by PRKCA [post synapse]; hyperpolarizes EGABA; PMID 28235805)
129. GRIK2 [post synapse] -> Endocytosis [post synapse] (stimulated by SUMO1 [post synapse]; PMID 23401525)
130. NRXN3 binds (C1QL2, C1QL3) (PMID 27133466)
131. (C1QL2, C1QL3) binds GRIK2 [post synapse] (PMID 27133466)
132. (C1QL2, C1QL3) binds GRIK4 [post synapse] (PMID 27133466)
133. GRIK2 [post synapse] -> Postsynaptic localization [post synapse] (PMID 27133466)
134. GRIK4 [post synapse] -> Postsynaptic localization [post synapse] (PMID 27133466)
135. glutamate -> glutamate [astrocyte] + Conversion (catalysed by SLC1A2; with Rodent data, Modulating; this step inhibits Inhibition; this step catalyses Catalysis; this step stimulates Stimulation; this step binds Binding; PMID 36543780)
136. glutamate [astrocyte] -> glutamate (catalysed by SLC7A11; PMID 17035536)
137. [TCA cycle] [glutamatergic neuron] -> L-glutamine [glutamatergic neuron] (PMID 16787421)
138. L-glutamine [glutamatergic neuron] -> [TCA cycle] [glutamatergic neuron] (PMID 16787421)
139. L-glutamine [glutamatergic neuron] -> glutamate (PMID 16787421)
140. glutamate -> glutamate [astrocyte] (PMID 16787421)
141. glutamate binds (GRIA2, GRIA1)
142. glutamate [astrocyte] => L-glutamine [astrocyte] (catalysed by GLUL [astrocyte]; PMID 16787421)
143. L-glutamine [astrocyte] -> L-glutamine [glutamatergic neuron] (PMID 16787421)
144. L-glutamine [glutamatergic neuron] => L-glutamine [glutamatergic neuron] (catalysed by GLS2 [glutamatergic neuron]; PMID 16787421)
145. SLC12A5 [vesicle] -> SLC12A5 (stimulated by GRIK2 [post synapse]; PMID 28235805)
146. SLC12A5 binds NETO2 [post synapse] (PMID 23401525)
147. SLC12A5 -> GABAergic inhibition (PMID 30570751)
148. NETO2 [post synapse] is linked to SLC12A5 [vesicle] (PMID 28235805, 23401525., 23401525)
149. NETO2 [post synapse] is linked to GRIK2 [post synapse] (PMID 26928870)

Also drawn, without a connecting line: SLC6A13; SLC6A11; SLC6A12; glutamate [post synapse]; upregulation; downregulation; Metabolite; Gene/Protein (HOMER1)

Genes and proteins (126): PRKCA, FRMPD3, CAMK2A, MAP1LC3B, HOMER1, GRIP1, SLC6A12, CREBBP, ARHGEF9, NWD1, ARC, ATAD1, LOC105372522, SNX14, P4HB, DLG4, PICK1, CDH2, GLS2, PDIA2, NRXN3, GRM1, ORAI1, SLC32A1, AP2A2, GRIN1, HDAC10, SH3GL2, NR4A1, MAP2K1, NPTN, HDAC1, SLC12A5, GAD1, GNA11, FFAR1, C1QL2, STIM1, GRIA1, CABIN1, GABRA1, KIF5C, GLUL, SLC6A11, GAPDH, LHFPL4, MAPK3, SDCBP, GNAQ, SYVN1, SNX27, STAT3, SLC1A3, ZFYVE27, SLC7A11, SLC1A6, ADARB1, NRG1, ABAT, GRIA2, SLC6A1, SUMO1, NETO2, MBD5, ERBB4, CACNG8, STAT1, DLGAP3, GRIK1, EFNB2, GABRG2, SRC, SLC1A2, SLC6A13, UBQLN4, CPEB3, PPP2CA, SLC1A7, SLC6A8, SLC6A6, GRIA3, GRIA4, GRIN2A, GRIN2B, GRIN2C, GRIN2D, GRIN3A, GRIN3B, GRIK2, GRIK3, GRIK4, GRIK5, GRM2, GRM3, GRM4, GRM5, GRM6, GRM7, GRM8, SLC1A1, AMPA receptor complex, downregulation, upregulation, CACNG2, CRTC1, MAPK1, C1QL3, AP2A1, AP2B1, GABRA2, GABRA3, GABRA4, GABRA5, GABRA6, GABRB1, GABRB2, GABRB3, GABRG1, GABRG3, GABRD, GABRE, GABRP, GABRQ, GABRR1, GABRR2, GABRR3

Metabolites: α-ketoglutarate, Na⁺, Cl⁻, glutamate, GABA, Succinic semialdehyde, succinate, [11C]K-2, glutamine, K⁺, ATP, NO, UBP310, cystine, L-glutamine, Ca²⁺, NOS, Metabolite

Linked pathways: PI3K-Akt; TCA cycle; MAPK signaling
Diagram labels: VGAT; GABAergic neuron; Astrocyte; Glutamatergic neuron; Post synapse; Symptomatic epilepsy; SNO; Ligand-gated ion channels; G-protein coupled receptor; Node Legend; Edge Legend; KR mutant; SS525b; Biological pathway; Transcription-translation
Notes on components:
- PLCB1 (LOC105372522): Relavance to epilepsy: PMID: 26818157
- PLCB1 (LOC105372522): mostly in GABAergic interneurons
- GRIK2: S-nitrosylation (SNO)
Literature for components:
- GRIA2: PMID 1709304
- GRM5: PMID 35937057
References:
- O'Leary H et al. (2011) Nucleotides and phosphorylation bi-directionally modulate Ca2+/calmodulin-dependent protein kinase II (CaMKII) binding to the N-methyl-D-aspartate (NMDA) receptor subunit GluN2B. J Biol Chem. PMID 21768120
- Bak LK et al. (2006) The glutamate/GABA-glutamine cycle: aspects of transport, neurotransmitter homeostasis and ammonia transfer. J Neurochem. PMID 16787421
- Zhao W et al. (2004) Extracellular signal-regulated kinase 1/2 is required for the induction of group I metabotropic glutamate receptor-mediated epileptiform discharges. J Neurosci. PMID 14715940
- Bhandare A et al. (2024) ArcKR expression modifies synaptic plasticity following epileptic activity: Differential effects with in vitro and in vivo seizure-induction protocols. Epilepsia. PMID 38804501
- Wang J et al. (2024) Preliminary study on the mechanism of SAHA in the treatment of refractory epilepsy induced by GABRG2(F343L) mutation. Biochem Pharmacol. PMID 39053637
- Hines RM et al. (2018) Developmental seizures and mortality result from reducing GABA(A) receptor α2-subunit interaction with collybistin. Nat Commun. PMID 30087324
- Qu Q et al. (2022) Functional investigation of SLC1A2 variants associated with epilepsy. Cell Death Dis. PMID 36543780
- Clairfeuille T et al. (2016) A molecular code for endosomal recycling of phosphorylated cargos by the SNX27-retromer complex. Nat Struct Mol Biol. PMID 27595347
- You Z et al. (2025) CPEB3 can regulate seizure susceptibility by inhibiting the transcriptional activity of STAT3 on NMDARs expression. Mol Med. PMID 39994587
- Garcia EP et al. (1998) SAP90 binds and clusters kainate receptors causing incomplete desensitization. Neuron. PMID 9808460
- Ronesi JA et al. (2008) Homer interactions are necessary for metabotropic glutamate receptor-induced long-term depression and translational activation. J Neurosci. PMID 18184796
- Ivakine EA et al. (2013) Neto2 is a KCC2 interacting protein required for neuronal Cl- regulation in hippocampal neurons. Proc Natl Acad Sci U S A. PMID 23401525
- Cais O et al. (2014) Mapping the interaction sites between AMPA receptors and TARPs reveals a role for the receptor N-terminal domain in channel gating. Cell Rep. PMID 25373908
- Lee DS et al. (2023) PDI augments kainic acid-induced seizure activity and neuronal death by inhibiting PP2A-GluA2-PICK1-mediated AMPA receptor internalization in the mouse hippocampus. Sci Rep. PMID 37626185
- Li S et al. (2023) Neuroplastin exerts antiepileptic effects through binding to the α1 subunit of GABA type A receptors to inhibit the internalization of the receptors. J Transl Med. PMID 37814294
- Thompson BA et al. (1994) Treatment approaches to bruxism. Am Fam Physician. PMID 8184796
- Shih AY et al. (2006) Cystine/glutamate exchange modulates glutathione supply for neuroprotection from oxidative stress and cell proliferation. J Neurosci. PMID 17035536
- Hines DJ et al. (2022) Human ARHGEF9 intellectual disability syndrome is phenocopied by a mutation that disrupts collybistin binding to the GABA(A) receptor α2 subunit. Mol Psychiatry. PMID 35169261
- Verdoorn TA et al. (1991) Structural determinants of ion flow through recombinant glutamate receptor channels. Science. PMID 1710829
- Wenthold RJ et al. (1996) Evidence for multiple AMPA receptor complexes in hippocampal CA1/CA2 neurons. J Neurosci. PMID 8604042
- Wang M et al. (2012) Direct interaction between GluR2 and GAPDH regulates AMPAR-mediated excitotoxicity. Mol Brain. PMID 22537872
- Álvarez-Ferradas C et al. (2015) Enhanced astroglial Ca2+ signaling increases excitatory synaptic strength in the epileptic brain. Glia. PMID 25980474
- Brachet A et al. (2021) A kinesin 1-protrudin complex mediates AMPA receptor synaptic removal during long-term depression. Cell Rep. PMID 34348158
- Pressey JC et al. (2017) A kainate receptor subunit promotes the recycling of the neuron-specific K(+)-Cl(-) co-transporter KCC2 in hippocampal neurons. J Biol Chem. PMID 28235805
- Garand D et al. (2019) Ionotropic and metabotropic kainate receptor signalling regulates Cl(-) homeostasis and GABAergic inhibition. J Physiol. PMID 30570751
- Zhang J et al. (2022) Nuclear translocation of GluA2/ GAPDH promotes neurotoxicity after pilocarpine-induced epilepsy. Epilepsy Res. PMID 35636277
- Chaytow H et al. (2021) A new strategy to increase RNA editing at the Q/R site of GluA2 AMPA receptor subunits by targeting alternative splicing patterns of ADAR2. J Neurosci Methods. PMID 34536489
- Treiman DM (2001) GABAergic mechanisms in epilepsy. Epilepsia. PMID 11520315
- Yu X et al. (2018) Endophilin A1 mediates seizureactivity via regulation of AMPARs in a PTZ-kindled epileptic mouse model. Exp Neurol. PMID 29481784
- Eiro T et al. (2023) Dynamics of AMPA receptors regulate epileptogenesis in patients with epilepsy. Cell Rep Med. PMID 37080205
- Kim HY et al. (2021) The Role of Phospholipase C in GABAergic Inhibition and Its Relevance to Epilepsy. Int J Mol Sci. PMID 33808762
- Umpierre AD et al. (2019) Conditional Knock-out of mGluR5 from Astrocytes during Epilepsy Development Impairs High-Frequency Glutamate Uptake. J Neurosci. PMID 30504280
- Judd FK et al. (1989) Depression following spinal cord injury. A prospective in-patient study. Br J Psychiatry. PMID 2597860
- Ivakine EA et al. (2013) Neto2 is a KCC2 interacting protein required for neuronal Cl- regulation in hippocampal neurons. Proc Natl Acad Sci U S A. PMID 23401525.
- Mao L et al. (2005) The scaffold protein Homer1b/c links metabotropic glutamate receptor 5 to extracellular signal-regulated protein kinase cascades in neurons. J Neurosci. PMID 15758184
- Pinheiro PS et al. (2013) Selective block of postsynaptic kainate receptors reveals their function at hippocampal mossy fiber synapses. Cereb Cortex. PMID 22345355
- Zhu JM et al. (2017) Increased NRG1-ErbB4 signaling in human symptomatic epilepsy. Sci Rep. PMID 28273943
- Peterson AR et al. (2021) Targeted overexpression of glutamate transporter-1 reduces seizures and attenuates pathological changes in a mouse model of epilepsy. Neurobiol Dis. PMID 34246771
- Zhang J et al. (2011) The AAA+ ATPase Thorase regulates AMPA receptor-dependent synaptic plasticity and behavior. Cell. PMID 21496646
- Yang Q et al. (2019) Inhibition of Nwd1 activity attenuates neuronal hyperexcitability and GluN2B phosphorylation in the hippocampus. EBioMedicine. PMID 31474551
- Zhang Y et al. (2022) SAPAP3 regulates epileptic seizures involving GluN2A in post-synaptic densities. Cell Death Dis. PMID 35513389
- Jing W et al. (2025) Inhibiting SNX14 Alleviates Epileptic Seizures by Regulating GluA2 Degradation via the Lysosomal Pathway. Mol Neurobiol. PMID 40237949
- Chung HJ et al. (2000) Phosphorylation of the AMPA receptor subunit GluR2 differentially regulates its interaction with PDZ domain-containing proteins. J Neurosci. PMID 11007883
- Han L et al. (2016) Neto2 Influences on Kainate Receptor Pharmacology and Function. Basic Clin Pharmacol Toxicol. PMID 26928870
- Rong R et al. (2003) PI3 kinase enhancer-Homer complex couples mGluRI to PI3 kinase, preventing neuronal apoptosis. Nat Neurosci. PMID 14528310
- Lorgen JØ et al. (2017) PICK1 facilitates lasting reduction in GluA2 concentration in the hippocampus during chronic epilepsy. Epilepsy Res. PMID 28888867
- Mota Vieira M et al. (2020) An Epilepsy-Associated GRIN2A Rare Variant Disrupts CaMKIIα Phosphorylation ofGluN2A and NMDA Receptor Trafficking. Cell Rep. PMID 32877683
- Poliquin S et al. (2024) Modulating Endoplasmic Reticulum Chaperones and Mutant Protein Degradation in GABRG2(Q390X) Associated with Genetic Epilepsy with Febrile Seizures Plus and Dravet Syndrome. Int J Mol Sci. PMID 38731820
- Köhr G et al. (1996) Subtype-specific regulation of recombinant NMDA receptor-channels by protein tyrosine kinases of the src family. J Physiol. PMID 9019541
- Yang Y et al. (2018) GPR40 modulates epileptic seizure and NMDA receptor function. Sci Adv. PMID 30345361
- Wang L et al. (2018) The role of S-nitrosylation of kainate-type of ionotropic glutamate receptor 2 in epilepsy induced by kainic acid. J Neurochem. PMID 29193067
- Zimmermann M et al. (2022) Reduced Metabotropic Glutamate Receptor Type 5 Availability in the Epileptogenic Hippocampus: An in vitro Study. Front Neurol. PMID 35937057
- Hollmann M et al. (1991) Ca2+ permeability of KA-AMPA--gated glutamate receptor channels depends on subunit composition. Science. PMID 1709304
- Huang L et al. (2024) Metabotropic glutamate receptors (mGluRs) in epileptogenesis: an update on abnormal mGluRs signaling and its therapeutic implications. Neural Regen Res. PMID 37488891
- Nateri AS et al. (2007) ERK activation causes epilepsy by stimulating NMDA receptor activity. EMBO J. PMID 17972914
- Lee SH et al. (2002) Clathrin adaptor AP2 and NSF interact with overlapping sites of GluR2 and play distinct roles in AMPA receptor trafficking and hippocampal LTD. Neuron. PMID 12441055
- Jia Y et al. (2025) The Frmpd3 Protein Regulates Susceptibility to Epilepsy by Combining with GRIP and GluA2. Curr Issues Mol Biol. PMID 40699624
- Jing W et al. (2025) UBQLN4 regulates seizures by promoting the proteasomal degradation of GluN2B. Neurobiol Dis. PMID 40930427
- Zhou Z et al. (2011) GluA2 (GluR2) regulates metabotropic glutamate receptor-dependent long-term depression through N-cadherin-dependent and cofilin-mediated actin reorganization. J Neurosci. PMID 21248105
- Zhang Y et al. (2017) Corrigendum: NR4A1 Knockdown Suppresses Seizure Activity by Regulating Surface Expression of NR2B. Sci Rep. PMID 28233794
- Davenport EC et al. (2017) An Essential Role for the Tetraspanin LHFPL4 in the Cell-Type-Specific Targeting and Clustering of Synaptic GABA(A) Receptors. Cell Rep. PMID 28978485
- Lee DS et al. (2020) PDI-Mediated Reduction of Disulfide Bond on PSD95 Increases Spontaneous Seizure Activity by Regulating NR2A-PSD95 Interaction in Epileptic Rats Independent of S-Nitrosylation. Int J Mol Sci. PMID 32197489
- Li D et al. (2024) Investigating the Effects of Perampanel on Autophagy-mediated Regulation of GluA2 and PSD95 in Epilepsy. Mol Neurobiol. PMID 38602656
- Matsuda K et al. (2016) Transsynaptic Modulation of Kainate Receptor Functions by C1q-like Proteins. Neuron. PMID 27133466
- Tang FL et al. (2023) MBD5 regulates NMDA receptor expression and seizures by inhibiting Stat1 transcription. Neurobiol Dis. PMID 36997128
- Peret A et al. (2014) Contribution of aberrant GluK2-containing kainate receptors to chronic seizures in temporal lobe epilepsy. Cell Rep. PMID 25043179
- Jahodova I et al. (2023) PDZ interaction of the GABA transporter GAT1 with the syntenin-1 in Neuro-2a cells. Neurochem Int. PMID 36966820